Relations of Homo sapiens HMGB3P27 in Comparative Toxicogenomics Database, through Pathway Commons

HMGB3P27 is affected by butanal [PMID 26079696]; pentanal [PMID 26079696]; propanal [PMID 26079696].